SynGO synapse annotation of RhoGAP100F
GO-CAM causal activity model. Organism: Drosophila melanogaster.
Rationale: This publication provides multiple lines of evidence that DSyd1 is involved the formation of functional synaptic terminals at the fly neuromuscular junction. -Deletion of DSyd1 leads to a smaller NMJ, and a reduced number of active zones per NMJ (Figure 4 E-G). -DSyd1 deletion gives rise to improper localization of active zone proteins BRP (Figure 5) and DLiprin-a (Figure 10) -Electron microscopy reveals an abnormal organization of the T-bar, a critical morphological component of active zones at the NMJ (Figure 6). -In addition to presynaptic defects, DSyd1 deletion leads to defects of the postsynapse, including a reduction of PSDs per NMJ (Figure 4 H and the size of GluR clusters (Figure 7) -DSyd1 deletion results in a reduction of action-potential induced synaptic transmission (figure 4). -In line with a role in the formation of functional active zones, DSyd1 arrives at nascent synaptic terminals before the active zone marker BRP (Figure 9). In mammalian synapses, the mSyd1a has been suggested to play a role in active zone organization, but current available data are inconclusive, and homology between mSyd1a and DSyd1 is limited (Wentzel et.al. 2013).. Experimental description: Genetics. Fly strains were reared under standard laboratory conditions (Sigrist et al., 2003).
Gene products: RhoGAP100F

Annotated activities:
1. activity of RhoGAP100F [PMID 20176924]
   part of: synapse assembly (occurs in neuromuscular junction) [PMID 20176924]